MNXR96542: CDIPTr 18 2 18 2

Reaction: CMP (MNXM1103302) + Pail hs 18 2 18 2 (MNXM147541) = myo-inositol (MNXM1105941) + Cdpdag hs 18 2 18 2 (MNXM148151)
Not balanced or not checked.

The same reaction in each source database:
- BiGG CDIPTr_18_2_18_2 (CDIPTr 18 2 18 2): CMP C9H12N3O8P + H+ + Pail hs 18 2 18 2[c] = Myo-Inositol + Cdpdag hs 18 2 18 2[c]
